Reaction: Na(+) (MNXM27) [side 1] + acetoacetate (MNXM729595) [side 2] = Na(+) (MNXM27) [side 2] + acetoacetate (MNXM729595) [side 1]
Mass and charge balanced. Transport between compartments.
Compounds:
- Na(+) (MNXM27; chebi:29101), Na, charge 1, SMILES [Na+]
- acetoacetate (MNXM729595; chebi:13705), C4H5O3, charge -1, SMILES CC(=O)CC(=O)[O-]

The same reaction in each source database:
- SABIO-RK: Na+ [outside] + Acetoacetate [inside] <=> Na+ [inside] + Acetoacetate [outside]

Names: 15221

Source identifiers: SABIO-RK 15221#2
MetaNetX MNXR172991
